Curated chemical-gene interactions, Comparative Toxicogenomics Database
Organism: organism not stated

Interactions in context:
- GLO1 protein affects the metabolism of the compound (PMID 20093988)
- GLO1 protein inhibits the reaction [[Glucose co-treated with Oxygen deficiency] promotes the reaction [the compound binds to and results in decreased activity of HIF1A protein]] (PMID 18227068)
- GLO1 protein results in increased metabolism of the compound (PMID 18227068, 23954466)
- [GLO1 protein results in increased metabolism of the compound] which results in increased abundance of Lactic Acid (PMID 23954466)
- Reactive Oxygen Species promotes the reaction [the compound binds to HIF1A protein] (PMID 18227068)
- NFE2L2 protein results in decreased susceptibility to the compound (PMID 23954466)
- NFE2L2 protein results in increased metabolism of the compound (PMID 23954466)
- [NFE2L2 protein results in increased metabolism of the compound] which results in increased abundance of Lactic Acid (PMID 23954466)

Compound: Pyruvaldehyde (MeSH D011765)
